MNXR111768: D-allothreonine acetaldehyde-lyase (glycine-forming)

Reaction: glycine (MNXM29) + acetaldehyde (MNXM75) = D-allo-threonine (MNXM3246)
Mass and charge balanced.
EC numbers: 4.1.2.42 (D-threonine aldolase)

The same reaction in each source database:
- KEGG R08196 (D-allothreonine acetaldehyde-lyase (glycine-forming)): D-Allothreonine <=> Glycine + Acetaldehyde
- MetaCyc RXN-9702: D-allothreonine = glycine + acetaldehyde
- Rhea 20073: D-allo-threonine = acetaldehyde + glycine
- ModelSEED rxn11730 (R08196; D-TA; D-threonine acetaldehyde-lyase (glycine-forming); D-threonine aldolase; DTA; low specificity D-TA; low specificity D-threonine aldolase): D-Allothreonine = Glycine + Acetaldehyde
